Caption: Hypothetical positive feedback pathway necessary for tumor progression. In an inflamed region, pro inflammatory interleukin (IL)-6 produced by macrophages and other immune cells activated epithelial signal transducer and activator of transcription 3 via IL6R signaling. Signal transducer and activator of transcription 3 (STAT3) mediates cell proliferation and up regulation of S1PR’s. Signaling from S1PR maintains persistently activated STAT3 and up regulation of S1P kinases, which contributes to the overall increase in S1P pool. S1P auto-regulates epithelial cell growth and modifies immune cell recruitment including CD8+ T and Treg cells. S1P: Sphingosine-1-P.
Paper: STAT3 and sphingosine-1-phosphate in inflammation-associated colorectal cancer. Andrew V Nguyen, et al. World J Gastroenterol. 2014 Aug 14;20(30):10279-10287. PMC4130835, Figure 1
Pathway figure: Hypothetical positive feedback pathway necessary for tumor progression
